Organism: Escherichia coli K-12 MG1655
Source: EcoCyc 27.1

Steps:
1. formate [out] + 2 H+ [in] + a menaquinone => H+ [out] + CO2 [out] + a menaquinol (EC 1.17.5.3; location: inner membrane (sensu Gram-negative Bacteria))
   enzyme: formate dehydrogenase N, encoded by fdnI (b1476) + fdnH (b1475) + fdnG (b1474); cofactors: heme b, [4Fe-4S] iron-sulfur cluster, bis(guanylyl molybdopterin cofactor); inhibited by p-hydroxymercuribenzoate, iodoacetamide, hydrogen cyanide, azide, oxygen; evidence: experimental, PMID 1099093
   enzyme: formate dehydrogenase, encoded by fdoI (b3892) + fdoH (b3893) + fdoG (b3894); cofactors: heme b, [4Fe-4S] iron-sulfur cluster, bis(guanylyl molybdopterin cofactor); evidence: experimental, PMID 1504073, 1650339
2. a menaquinol + dimethyl sulfoxide [out] => a menaquinone + dimethyl sulfide [out] + H2O [out] (EC 1.8.5.3; location: inner membrane (sensu Gram-negative Bacteria))
   enzyme: dimethyl sulfoxide reductase, encoded by dmsC (b0896) + dmsB (b0895) + dmsA (b0894); cofactors: [4Fe-4S] iron-sulfur cluster, bis(guanylyl molybdopterin cofactor); activated by Fe2+; Km chlorate 7750 µM, L-methionine S-oxide 470 µM, tetrahydrothiophene 1-oxide 600 µM, 4-picoline N-oxide 1000 µM, nicotinamide N-oxide 500 µM, dimethyl sulfoxide 180 µM; kcat dimethyl sulfoxide 79.9 /s; evidence: experimental, PMID 3280546, 1917829

Genes (9): fdnI, fdnH, fdnG, fdoI, fdoH, fdoG, dmsC, dmsB, dmsA

Pathway name: formate to dimethyl sulfoxide electron transfer

Identifier: PWY0-1356
Pathway class: Anaerobic Respiration; Electron Transfer
Evidence: experimental
References: PMID 2989249

Summary:
In the respiratory chain formed by formate dehydrogenase and dimethyl sulfoxide (DMSO) reductase the transfer of electrons from formate to DMSO is coupled to the generation of a proton-motive force across the cytoplasmic membrane. Weak, but measurable proton translocation can be demonstrated in whole cells of E. coli HB101 with formate as electron donor and DMSO as acceptor [PMID 2989249]. 

 E. coli K-12 contains two respiratory formate dehydrogenases. Formate dehydrogenase N is induced by anaerobiosis and the presence of nitrate [PMID 12923080, 2168848]. Formate dehydrogenase O (FdhO) is expressed aerobically and may be important during aerobic to anaerobic transition [PMID 8522521]. Formate dehydrogenase N contributes to the generation of proton potential (H+/e- = 1) by means of a redox loop mechanism [PMID 11884747]. 

DMSO reductase functions under anaerobic conditions and in the absence of nitrate (a preferred electron acceptor) [PMID 2544558]. DMSO reductase does not contribute to proton potential ([PMID 9063459] and see review by [PMID 18930017]). Menaquinone serves as the redox mediator during anaerobic respiration with DMSO [PMID 2204318].
